NOB1: innate immunity interactions
Curated in InnateDB. Organism: Homo sapiens.

- APP interacts with NOB1 (physical association). protein array, PMID 21832049